Type: protein
Organism: Homo sapiens

Targets:
1. [this protein] is a component of GABA-A (a4-b2-d) receptor (complex). PMID 18790874
2. [this protein] is a component of GABA-A (a6-b2-d) receptor (complex). PMID 18790874

Regulator: GABRB2
Identifier: P47870
Protein name: Gamma-aminobutyric acid receptor subunit beta-2